A KEGG ortholog group

The ortholog described above: ELMO domain-containing protein
KEGG ortholog K23538
Symbol: ELMOD

Genes in model organisms
* Homo sapiens (human): ELMOD2, ELMOD1, ELMOD3
* Mus musculus (house mouse): Elmod3, Elmod2, Elmod1
* Drosophila melanogaster (fruit fly): CG10068
* Caenorhabditis elegans (nematode): elmd-1
* Arabidopsis thaliana (thale cress): AT1G03620, AT1G67400, AT2G44760, AT2G44770, AT3G03610, AT3G60260
* Rattus norvegicus (rat): Elmod3, Elmod1, Elmod2
* Oryza sativa japonica (Japanese rice): 112936014, 4330174, 4334887, 4336562, 4349666, 4350523, 4351385
